efnb2b (ZFIN:ZDB-GENE-010618-1)
GO-CAM causal activity model. Organism: Danio rerio.

Annotated activities:
- efnb2b acts causally upstream of or within Kupffer's vesicle development [mutant phenotype: PMID 27287807]
- efnb2b acts causally upstream of or within blood vessel development [genetic interaction: PMID 25834021]